Enzyme: 15-hydroxyprostaglandin dehydrogenase (NAD+)
EC 1.1.1.141
Class: Oxidoreductases > Acting on the CH-OH group of donors > With NAD+ or NADP+ as acceptor
Systematic name: (5Z,13E,15S)-11alpha,15-dihydroxy-9-oxoprost-5,13-dienoate:NAD+ 15-oxidoreductase
Also called: NAD+-dependent 15-hydroxyprostaglandin dehydrogenase (type I); PGDH; 11alpha,15-dihydroxy-9-oxoprost-13-enoate:NAD+ 15-oxidoreductase; 15-OH-PGDH; 15-hydroxyprostaglandin dehydrogenase; 15-hydroxyprostanoic dehydrogenase; NAD+-specific 15-hydroxyprostaglandin dehydrogenase; prostaglandin dehydrogenase; 15-hydroxyprostaglandin dehydrogenase (NAD+); (5Z,13E)-(15S)-11alpha,15-dihydroxy-9-oxoprost-13-enoate:NAD+ 15-oxidoreductase

Reaction:
(5Z,13E,15S)-11alpha,15-dihydroxy-9-oxoprost-5,13-dienoate + NAD+ = (5Z,13E)-11alpha-hydroxy-9,15-dioxoprost-5,13-dienoate + NADH + H+

Reactions in KEGG:
Prostaglandin F2alpha + NAD+ <=> 15-Keto-prostaglandin F2alpha + NADH + H+ (R02683)
Prostaglandin E2 + NAD+ <=> (5Z,13E)-11alpha-Hydroxy-9,15-dioxoprost-5,13-dienoate + NADH + H+ (R02580)

Substrates:
(5Z,13E,15S)-11alpha,15-dihydroxy-9-oxoprost-5,13-dienoate; NAD+

Products:
(5Z,13E)-11alpha-hydroxy-9,15-dioxoprost-5,13-dienoate; NADH; H+

Pathways:
Arachidonic acid metabolism (map00590)

Comment:
Acts on prostaglandin E2, F2alpha and B1, but not on prostaglandin D2. cf. EC 1.1.1.196 15-hydroxyprostaglandin-D dehydrogenase (NADP+) and EC 1.1.1.197 15-hydroxyprostaglandin dehydrogenase (NADP+).

Orthologs:
15-hydroxyprostaglandin dehydrogenase (NAD) (HPGD, K00069): human HPGD

History:
EC 1.1.1.141 created 1972

References:
Anggaard et al. Purification and properties of a 15-hydroxyprostaglandin dehydrogenase from swine lung. Prostaglandins 25:293-300 (1996)
Braithwaite SS and Jarabak J. Studies on a 15-hydroxyprostaglandin dehydrogenase from human placenta. Purification and partial characterization. J Biol Chem 250:2315-8 (1975) PMID:1117007
Lee SC and Levine L. Prostaglandin metabolism. II. Identification of two 15-hydroxyprostaglandin dehydrogenase types. J Biol Chem 250:548-52 (1975) PMID:234431
Lee SC et al. Distribution of prostaglandin E 9-KETOREDUCTASE AND TYPES I and II 15-hydroxyprostaglandin dehydrogenase in swine kidney medulla and cortex. Biochemistry 14:142-5 (1975) PMID:803247
